Reaction catalysed:
- Hydrolysis of (1->4)-beta-D-glucosidic linkages in cellulose and cellotetraose, releasing cellobiose from the non-reducing ends of the chains
Pathways recorded on its proteins:
- Glycan metabolism; beta-D-glucan degradation (1)
- Glycan metabolism; cellulose degradation (1)

Swiss-Prot proteins (59 in 35 organisms):
- Acetivibrio thermocellus (Hungateiclostridium thermocellum) (Clostridium thermocellum): celK (P0C2S1), xynX (P38535)
- Acetivibrio thermocellus (strain ATCC 27405 / DSM 1237 / JCM 9322 / NBRC 103400 / NCIMB 10682 / NRRL B-4536 / VPI 7372) (Clostridium thermocellum): celK (A3DCH1)
- Agaricus bisporus (White button mushroom): cel2 (Q92400), cel3 (P49075)
- Aspergillus aculeatus: cbhB (O59843)
- Aspergillus clavatus (strain ATCC 1007 / CBS 513.65 / DSM 816 / NCTC 3887 / NRRL 1 / QM 1276 / 107): cbhA (A1CE97), cbhB (A1CU44), cbhC (A1CCN4)
- Aspergillus fischeri (strain ATCC 1020 / DSM 3700 / CBS 544.65 / FGSC A1164 / JCM 1740 / NRRL 181 / WB 181) (Neosartorya fischeri): cbhA (A1DMA5), cbhB (A1DNL0), cbhC (A1DJQ7)
- Aspergillus flavus (strain ATCC 200026 / FGSC A1120 / IAM 13836 / NRRL 3357 / JCM 12722 / SRRC 167): cbhA (B8N7G5)
- Aspergillus fumigatus (strain ATCC MYA-4609 / CBS 101355 / FGSC A1100 / Af293) (Neosartorya fumigata): cbhA (Q4WNA2), cbhB (Q4WM08), cbhC (Q4WFK4)
- Aspergillus fumigatus (strain CBS 144.89 / FGSC A1163 / CEA10) (Neosartorya fumigata): cbhA (B0Y793), cbhB (B0Y8K2), cbhC (B0XWL3)
- Aspergillus nidulans (strain FGSC A4 / ATCC 38163 / CBS 112.46 / NRRL 194 / M139) (Emericella nidulans): cbhA (Q5B2Q4), cbhB (Q8NK02), cbhC (Q5B2E8)
- Aspergillus niger: cbhA (Q9UVS9), cbhB (Q9UVS8)
- Aspergillus niger (strain ATCC MYA-4892 / CBS 513.88 / FGSC A1513): cbhA (A2QPG2), cbhB (A2QAI7), cbhC (A2QYR9)
- Aspergillus oryzae (strain ATCC 42149 / RIB 40) (Yellow koji mold): cbhA (Q2UBM3)
- Aspergillus terreus (strain NIH 2624 / FGSC A1156): cbhA (Q0CRF7), cbhB (Q0CMT2), cbhC (Q0CFP1)
- Caldicellulosiruptor owensensis (strain ATCC 700167 / DSM 13100 / OL): Calow_0296 (E4Q361)
- Caldicellulosiruptor saccharolyticus (Caldocellum saccharolyticum): celB (P10474)
- Cellulomonas fimi: cex (P07986)
- Cellulomonas fimi (strain ATCC 484 / DSM 20113 / JCM 1341 / CCUG 24087 / LMG 16345 / NBRC 15513 / NCIMB 8980 / NCTC 7547 / NRS-133): cbhA (P50401), cbhB (P50899)
- Cochliobolus carbonum (Maize leaf spot fungus) (Bipolaris zeicola): CEL1 (Q00328)
- Cryphonectria parasitica (Chestnut blight fungus) (Endothia parasitica): CBH-1 (Q00548)
- Fusarium oxysporum (Fusarium vascular wilt): P46238
- Limnoria quadripunctata (Gribble): GH7B (D4HRL0)
- Mycothermus thermophilus (Soft-rot fungus) (Humicola insolens): CBH-1 (P15828), cel6A (Q9C1S9)
- Neurospora crassa (strain ATCC 24698 / 74-OR23-1A / CBS 708.71 / DSM 1257 / FGSC 987): cbh-1 (Q7SA23), cbh-1 (P38676)
- Penicillium janthinellum (Penicillium vitale): cbh1 (Q06886)
- Phanerodontia chrysosporium (White-rot fungus) (Sporotrichum pruinosum): CBH1 (P13860)
- Podospora anserina (strain S / ATCC MYA-4624 / DSM 980 / FGSC 10383) (Pleurage anserina): CEL6A (B2ABX7), CEL6B (B2AC20), CEL6C (B2AE04)
- Pyricularia oryzae (strain 70-15 / ATCC MYA-4617 / FGSC 8958) (Rice blast fungus) (Magnaporthe oryzae): cel6A (G4MM92)
- Talaromyces funiculosus (Fruitlet core rot fungus) (Penicillium funiculosum): xynA (Q8WZJ4)
- Thermoclostridium stercorarium (strain ATCC 35414 / DSM 8532 / NCIMB 11754) (Clostridium stercorarium): celY (P50900)
- Trichoderma harzianum (Hypocrea lixii): cbh1 (Q9P8P3)
- Trichoderma koningii (Hypocrea koningii): cbh1 (P62695)
- Trichoderma reesei (Filamentous fungus) (Hypocrea jecorina): cbh1 (P62694), cbh2 (P07987)
- Trichoderma reesei (strain ATCC 56765 / BCRC 32924 / NRRL 11460 / VTT-D-86271 / Rut C-30) (Hypocrea jecorina): cbh1 (A0A024RXP8), cbh2 (A0A024SH76)
- Trichoderma viride (Hypocrea rufa): cbh1 (P19355)

This is EC 3.2.1.91, cellulose 1,4-beta-cellobiosidase (non-reducing end).
Other names: 1,4-beta-cellobiohydrolase; 4-beta-D-glucan cellobiohydrolase (non-reducing end); avicelase; exo-1,4-beta-D-glucanase; exocellobiohydrolase; exoglucanase
Class: Hydrolases (EC 3.-.-.-) > Glycosylases (EC 3.2.-.-) > Glycosidases, i.e. enzymes hydrolyzing O- and S-glycosyl compounds (EC 3.2.1.-)
